Pathway: ADP-L-glycero-beta-D-manno-heptose biosynthesis
Organism: Escherichia coli O45:K1 (strain S88 / ExPEC)

Class: Nucleotide-sugar biosynthesis

Sub-pathway: ADP-L-glycero-beta-D-manno-heptose from D-glycero-beta-D-manno-heptose 7-phosphate
Step 1 of 4: Bifunctional protein HldE, gene hldE (ECS88_3449), UniProt B7MAC8, EC 2.7.1.167, 2.7.7.70
  D-glycero-beta-D-manno-heptose 7-phosphate + ATP = D-glycero-beta-D-manno-heptose 1,7-bisphosphate + ADP + H(+) [RHEA:27473]
  D-glycero-beta-D-manno-heptose 1-phosphate + ATP + H(+) = ADP-D-glycero-beta-D-manno-heptose + diphosphate [RHEA:27465]
  Evidence for the pathway: by sequence model
Step 3 of 4: Bifunctional protein HldE, gene hldE (ECS88_3449), UniProt B7MAC8, EC 2.7.1.167, 2.7.7.70
  D-glycero-beta-D-manno-heptose 7-phosphate + ATP = D-glycero-beta-D-manno-heptose 1,7-bisphosphate + ADP + H(+) [RHEA:27473]
  D-glycero-beta-D-manno-heptose 1-phosphate + ATP + H(+) = ADP-D-glycero-beta-D-manno-heptose + diphosphate [RHEA:27465]
  Function: Catalyzes the phosphorylation of D-glycero-D-manno-heptose 7-phosphate at the C-1 position to selectively form D-glycero-beta-D-manno-heptose-1,7-bisphosphate.
  Function: Catalyzes the ADP transfer from ATP to D-glycero-beta-D-manno-heptose 1-phosphate, yielding ADP-D-glycero-beta-D-manno-heptose.
  Evidence for the pathway: by sequence model
Step 4 of 4: ADP-L-glycero-D-manno-heptose-6-epimerase, gene hldD (ECS88_4035), UniProt B7MFI2, EC 5.1.3.20
  ADP-D-glycero-beta-D-manno-heptose = ADP-L-glycero-beta-D-manno-heptose [RHEA:17577]
  Cofactors: NADP(+)
  Function: Catalyzes the interconversion between ADP-D-glycero-beta-D-manno-heptose and ADP-L-glycero-beta-D-manno-heptose via an epimerization at carbon 6 of the heptose.
  Evidence for the pathway: by sequence model
